selAB
Escherichia coli K-12 MG1655, RegulonDB 14.5

Location: 3758017-3761249, reverse strand
Promoter sequences: the transcription start is the capital letter

Genes in order:
1. selA (b3591): selenocysteine synthase
2. selB (b3590): selenocysteyl-tRNA-specific translation elongation factor

Transcription units:
- selA, selB, from promoter selAp, start -48 from selA, sequence caaaggcttgatgcgcgatatgtcctcctgacccatctcacgttacaatccgtggttatgTtaaacgcccttctccgtgtg; repressed by SelB-L-selenocysteinyl-tRNAsec. Strong evidence, PMID 1650339, 1839607, 31964733.
